Possible Homo sapiens genes, matched automatically to the figure's text: LTA, TNFRSF14, APC, TNFSF14

Caption: HVEM was originally identified as entry mediator of herpes virus. HVEM signaling is complex as it binds KIGHt as well as LTα3 and is further complicated as LIGHT besides binding HVEM also binds LTRβ. This complex receptor-ligand interactions as well as HSV-HVEM interplay culminate in the expression of of array of signaling molecules, type I IFNs etc.
Paper: TNF superfamily: costimulation and clinical applications. Dass S Vinay, et al. Cell Biol Int. ;33(4):453-465. PMC2712666, F9
Pathway figure: TNF superfamily: costimulation and clinical applications
